One subsystem of Recon3D, a genome-scale metabolic model of Homo sapiens, version 3.01: 77 reactions and 77 genes.

1. Acetyl Coenzyme A C-Acetyltransferase, Mitochondrial, EC 2.3.1.9
   2 Acetyl Coenzyme A => CoA + Acetoacetyl Coenzyme A  (mitochondrion)
   Genes: (HADHA and HADHB) or ACAT1

2. 3-Hydroxyacyl Coenzyme A Dehydrogenase (Acetoacetyl Coenzyme A), Mitochondrial, EC 1.1.1.35
   H+ + NADH + Acetoacetyl Coenzyme A <=> NAD+ + (S)-3-Hydroxybutanoyl Coenzyme A  (mitochondrion)
   Genes: (HSD17B10) or (HADH) or (HADHA and HADHB)
   Evidence: PMID 17143551, 17143552
   Note: Same as EC 1.1.1.157 SAB mito. some physiological

3. 3-Hydroxyacyl Coenzyme A Dehydratase (3-Hydroxybutanoyl Coenzyme A), Mitochondrial, EC 4.2.1.17
   (S)-3-Hydroxybutanoyl Coenzyme A <=> H2O + Crotonoyl Coenzyme A  (mitochondrion)
   Genes: AUH or (HADHA and HADHB) or ECHS1
   Evidence: PMID 7558027

4. Glutaryl Coenzyme A: (Acceptor) 2, 3-Oxidoreductase (Decarboxylating), EC 1.3.99.7
   H+ + Glutaryl Coenzyme A + Ubiquinone-10 <=> CO2 + Crotonoyl Coenzyme A + Ubiquinol-10  (mitochondrion)
   Genes: GCDH
   Evidence: PMID 3081514

5. Aldehyde Dehydrogenase (Indole-3-Acetaldehyde, NAD), Mitochondrial, EC 1.2.1.3
   H2O + NAD+ + Indol-3-Ylacetaldehyde => 2 H+ + NADH + Indole-3-Acetate  (mitochondrion)
   Genes: ALDH1B1 or ALDH4A1 or ALDH2 or ALDH4A1
   Evidence: PMID 18983992, 18983993, 6377948
   Note: NCD. Presence of cytoplasmic and mitochondrial isozymes of human aldehyde dehydrogenase (E.C. 1.2.1.3). Genetic ref. 8621661 for Delta-1-pyrroline-5-carboxylate dehydrogenase

6. Glutaryl Coenzyme A Dehydrogenase, Mitochondrial, EC 1.3.99.7
   H+ + Glutaryl Coenzyme A + FAD => CO2 + Crotonoyl Coenzyme A + FADH2  (mitochondrion)
   Genes: GCDH or GCDH
   Note: SAB use of FAD is not certain

7. 3-Hydroxyacyl Coenzyme A Dehydrogenase (Acetoacetyl Coenzyme A), Peroxisomal, EC 1.1.1.35
   H+ + NADH + Acetoacetyl Coenzyme A <=> NAD+ + (S)-3-Hydroxybutanoyl Coenzyme A  (peroxisome)
   Genes: EHHADH or HSD17B4
   Evidence: PMID 10319576, 11111079
   Note: Same as EC 1.1.1.157 SAB x

8. 3-Hydroxyacyl Coenzyme A Dehydratase (3-Hydroxybutanoyl Coenzyme A) (Perioxisome), EC 4.2.1.17
   (S)-3-Hydroxybutanoyl Coenzyme A <=> H2O + Crotonoyl Coenzyme A  (peroxisome)
   Genes: ECH1 or EHHADH
   Evidence: PMID 7558027

9. Kynurenine-Oxoglutarate Transaminase, EC 2.6.1.7
   2-Oxoglutarate + L-Kynurenine <=> H2O + L-Glutamate + Kynurenic Acid  (mitochondrion)
   Genes: AADAT or KYAT3
   Evidence: PMID 10756023
   Note: IT - fixed proton

10. Kynurenine-Oxoglutarate Transaminase, EC 2.6.1.7
   2-Oxoglutarate + 3-Hydroxy-L-Kynurenine <=> H2O + L-Glutamate + Xanthurenic Acid  (mitochondrion)
   Genes: AADAT
   Evidence: PMID 10559215, 8908429
   Note: IT - fixed proton

11. Alcohol Dehydrogenase, EC 1.1.1.1
   NADP+ + 5-Hydroxytryptophol <=> H+ + NADPH + (5-Hydroxyindol-3-Yl)Acetaldehyde  (cytosol)
   Evidence: PMID 10336614

12. 5-Hydroxyindoleacetaldehyde:Oxygen Oxidoreductase, EC 1.2.3.1
   H2O + Oxygen + (5-Hydroxyindol-3-Yl)Acetaldehyde => Hydrogen Peroxide + H+ + 5-Hydroxyindoleacetate  (cytosol)
   Genes: AOX1
   Evidence: PMID 11306106
   Note: SAB questionable--balanced, but h2o2 production is based on an obscure comment in entrez

13. S-Adenosyl-L-Methionine:N-Acetylserotonin O-Methyltransferase, EC 2.1.1.4
   S-Adenosyl-L-Methionine + 5-Hydroxyindoleacetate => H+ + S-Adenosyl-L-Homocysteine + 5-Methoxyindoleacetate  (cytosol)
   Genes: ASMT
   Evidence: PMID 7989373, 8397829, 8574683
   Note: SAB. Genetic and Biochemical

14. S-Adenosyl-L-Methionine:Amine N-Methyltransferase, EC 2.1.1.49
   S-Adenosyl-L-Methionine + N-Methylserotonin <=> 2 H+ + S-Adenosyl-L-Homocysteine + Bufotenine  (cytosol)
   Genes: INMT
   KEGG R08537

15. 5-Hydroxyindoleacetaldehyde:NAD+ Oxidoreductase, EC 1.2.1.3
   H2O + NAD+ + (5-Hydroxyindol-3-Yl)Acetaldehyde <=> 2 H+ + NADH + 5-Hydroxyindoleacetate  (cytosol)
   Genes: ALDH3A2 or ALDH2 or ALDH1B1 or ALDH9A1 or ALDH7A1
   Evidence: PMID 8155713, 8605195

16. Alcohol Dehydrogenase, EC 1.1.1.1
   NADP+ + 5-Hydroxytryptophol <=> H+ + NADPH + (5-Hydroxyindol-3-Yl)Acetaldehyde  (mitochondrion)
   Genes: ADHFE1
   Evidence: PMID 10336614

17. 5-Hydroxyindoleacetaldehyde:NAD+ Oxidoreductase, Mitochondrial, EC 1.2.1.3
   H2O + NAD+ + (5-Hydroxyindol-3-Yl)Acetaldehyde => 2 H+ + NADH + 5-Hydroxyindoleacetate  (mitochondrion)
   Genes: ALDH4A1 or ALDH1B1 or ALDH4A1 or ALDH2
   Evidence: PMID 11306106

18. Glutathione Transferase, EC 2.5.1.18
   Reduced Glutathione + 3-Hydroxykynurenine-O-Beta-D-Glucoside <=> H2O + Glutathionyl-3-Hydroxykynurenine Glucoside  (mitochondrion)
   Genes: GSTZ1 or MGST1 or GSTK1
   Evidence: PMID 10409626

19. RE2477
   S-Adenosyl-L-Methionine + Beta-Carboline => H+ + S-Adenosyl-L-Homocysteine + Harman  (cytosol)
   Evidence: PMID 1528988

20. Catechol O-Methyltransferase, EC 2.1.1.6
   S-Adenosyl-L-Methionine + 5-Hydroxytryptophol => H+ + S-Adenosyl-L-Homocysteine + 5-Methoxytryptophol  (cytosol)
   Evidence: PMID 11821057, 7743212

21. Acetyl Coenzyme A C-Acetyltransferase, EC 2.3.1.9
   2 Acetyl Coenzyme A <=> CoA + Acetoacetyl Coenzyme A  (cytosol)
   Genes: KRT17
   Note: JLR- reversible form of ACACT1

22. HMR_4549, EC 2.8.2.-
   H+ + 6-Hydroxymelatonin-Sulfate <=> Sulfite + 6-Hydroxymelatonin  (cytosol)
   Genes: NDST1 or UST or CHST10 or CHST8 or SULT4A1 or CHST5 or HS6ST1 or NDST4 or CHST4 or CHST7 or HS2ST1 or CHST9 or GAL3ST2 or NDST3 or NDST2 or HS6ST2 or SULT1B1 or CHST2 or GAL3ST3 or CHST6 or HS6ST3 or GAL3ST4 or SULT1C4 or SULT1C2 or SULT1A3

23. RE2426, EC 3.4.21.59
   H2O + Melatonin <=> 2 H+ + 6-Hydroxymelatonin  (cytosol)
   Evidence: PMID 12044950

24. HMR_6709, EC 2.7.1.22
   2 H2O + Beta-Carboline <=> L-Tryptophan  (cytosol)

25. L-Tryptophan Decarboxy-Lyase, EC 4.1.1.28
   H+ + L-Tryptophan => CO2 + Tryptamine  (cytosol)
   Genes: DDC
   Evidence: PMID 9924972

26. Tryptamine:Oxygen Oxidoreductase (Deaminating) (Flavin-Containing), EC 1.4.3.4
   H2O + Oxygen + Tryptamine => Hydrogen Peroxide + Ammonium + Indol-3-Ylacetaldehyde  (cytosol)
   Genes: MAOB or AOC1 or MAOA or AOC2 or AOC2
   Evidence: PMID 15035803, 8920635, 9653080, 9924972

27. Aldehyde Dehydrogenase (Indole-3-Acetaldehyde, NAD), EC 1.2.1.3
   H2O + NAD+ + Indol-3-Ylacetaldehyde => 2 H+ + NADH + Indole-3-Acetate  (cytosol)
   Genes: ALDH1A1 or ALDH1A2 or ALDH7A1 or ALDH1A2 or ALDH9A1 or ALDH3A2 or ALDH1A2
   Evidence: PMID 18983992, 18983993, 9884322
   Note: NCD. The formation rate of IAA from IAL was used to measure ALDH activity (9884322). Another ref. 2437936 for human blood aldehyde dehydrogenase

28. Catechol O-Methyltransferase, EC 2.1.1.6
   S-Adenosyl-L-Methionine + Indole-3-Acetate => S-Adenosyl-L-Homocysteine + Methyl Indole-3-Acetate  (cytosol)
   Evidence: PMID 8527006

29. RE2128, EC 3.3.2.9
   Formaldehyde + Tryptamine <=> H2O + 1,2,3,4-Tetrahydro-Beta-Carboline  (cytosol)
   Evidence: PMID 8891913

30. S-Adenosyl-L-Methionine:Amine N-Methyltransferase, EC 2.1.1.49
   S-Adenosyl-L-Methionine + Tryptamine => H+ + S-Adenosyl-L-Homocysteine + N-Methyltryptamine  (cytosol)
   Genes: INMT
   KEGG R02174

31. L-Tryptophan, Tetrahydrobiopterin:Oxygen Oxidoreductase (5-Hydroxylating), EC 1.14.16.4
   Oxygen + 5,6,7,8-Tetrahydrobiopterin + L-Tryptophan => 5-Hydroxy-L-Tryptophan + 4A-Hydroxytetrahydrobiopterin  (cytosol)
   Genes: TPH1 or TPH2
   Evidence: PMID 10727395, 12379098
   Note: SAB unlumped version of TRPHYDRO1

32. 5-Hydroxy-L-Tryptophan Decarboxy-Lyase, EC 4.1.1.28
   H+ + 5-Hydroxy-L-Tryptophan => CO2 + Serotonin  (cytosol)
   Genes: DDC
   Evidence: PMID 1540578

33. 5-Hydroxytryptamine:Oxygen Oxidoreductase (Deaminating) (Flavin-Containing), EC 1.4.3.4
   H2O + Oxygen + Serotonin => Hydrogen Peroxide + Ammonium + (5-Hydroxyindol-3-Yl)Acetaldehyde  (cytosol)
   Genes: MAOA or MAOB
   Evidence: PMID 11134050, 15035803, 8920635, 9653080

34. 5-Hydroxytryptamine:Oxygen 2, 3-Dioxygenase (Indole-Decyclizing), EC 1.13.11.42
   Oxygen + Serotonin => Formyl-5-Hydroxykynurenamine  (cytosol)
   Genes: IDO1
   Evidence: PMID 1061163

35. Acetyl Coenzyme A:Aralkylamine N-Acetyltransferase, EC 2.3.1.87
   Serotonin + Acetyl Coenzyme A => H+ + CoA + N-Acetylserotonin  (cytosol)
   Genes: AANAT
   Evidence: PMID 8661026

36. S-Adenosyl-L-Homocysteine:N-Acetylserotonin O-Methyltransferase, EC 2.1.1.4
   S-Adenosyl-L-Methionine + N-Acetylserotonin => H+ + S-Adenosyl-L-Homocysteine + Melatonin  (cytosol)
   Genes: ASMT
   Evidence: PMID 8397829

37. Melatonin:Oxygen 2, 3-Dioxygenase (Indole-Decyclizing), EC 1.13.11.42
   Oxygen + Melatonin => Formyl-N-Acetyl-5-Methoxykynurenamine  (cytosol)
   Genes: IDO1
   Evidence: PMID 4814344

38. RE2440, EC 2.5.1.18
   Hydrogen Peroxide + 2 Formyl-N-Acetyl-5-Methoxykynurenamine <=> H+ + CO2 + Formate + 2 N-Acetyl-5-Methoxykynuramine  (cytosol)
   Evidence: PMID 12044950

39. N-Formylanthranilate Amidohydrolase, EC 3.5.1.9
   H2O + N-Formylanthranilate <=> H+ + Formate + Anthranilate  (cytosol)
   Genes: AFMID
   Evidence: PMID 4140137, 4190298

40. Melatonin:NADP Oxidoreductase, EC 1.14.14.1
   Oxygen + H+ + NADPH + Melatonin => H2O + NADP+ + 6-Hydroxymelatonin  (cytosol)
   Genes: CYP2C19 or CYP1A1 or CYP1B1 or CYP1A2
   Evidence: PMID 15616152
   Note: SAB made up name

41. RE2439, EC 2.5.1.18
   4 H+ + 3 Melatonin + 4 Superoxide => 2 H2O + 3 Formyl-N-Acetyl-5-Methoxykynurenamine  (cytosol)
   Evidence: PMID 12044950

42. RE2601C, EC 3.4.15.1
   H2O + Melatonin <=> H+ + Melatonin Radical  (cytosol)
   Evidence: PMID 12044950

43. RE2746C
   Melatonin Radical => H+ + Cyclic 3-Hydroxymelatonin  (cytosol)
   Evidence: PMID 12044950

44. S-Adenosyl-L-Methionine:Amine N-Methyltransferase (Srtn), EC 2.1.1.49
   S-Adenosyl-L-Methionine + Serotonin => H+ + S-Adenosyl-L-Homocysteine + N-Methylserotonin  (cytosol)
   Genes: INMT
   Note: SAB seratonin methyltransferase

45. RE2129, EC 3.3.2.9
   Serotonin + Formaldehyde <=> H2O + 6-Hydroxy-1,2,3,4-Tetrahydro-Beta-Carboline  (cytosol)
   Evidence: PMID 8891913

46. 5-Hydroxy-L-Tryptophan:Oxygen 2, 3-Dioxygenase (Indole-Decyclizing), EC 1.13.11.52
   Oxygen + 5-Hydroxy-L-Tryptophan => 5-Hydroxy-N-Formylkynurenine  (cytosol)
   Genes: IDO1
   Evidence: PMID 10564724
   Note: SAB. The E.C. number 1.13.11.42 has been deleted in 2006. Instead, replaced with E.C. 1.13.11.11 - tryptophan 2,3-dioxygenase. However, E.C. 1.13.11.11 is for the reaction L-tryptophan + O2 = N-formyl-L-kynurenine. For the reaction 5-Hydroxy-L-tryptophan (Cytosol) + O2 (Cytosol) <=> 5-Hydroxy-N-formylkynurenine, E.C. should be 1.13.11.52. Conclusion: Change E.C. to 1.13.11.52 (source: KEGG).

47. Arylformamidase, EC 3.5.1.9
   H2O + 5-Hydroxy-N-Formylkynurenine => H+ + 5-Hydroxykynurenine + Formate  (cytosol)
   Genes: AFMID
   KEGG R04911

48. 5-Hydroxykynurenamine Decarboxy-Lyase, EC 4.1.1.28
   H+ + 5-Hydroxykynurenine => CO2 + 5-Hydroxykynurenamine  (cytosol)
   Genes: DDC

49. 5-Hydroxykynurenamine:Oxygen Oxidoreductase (Deaminating) (Flavin-Containing), EC 1.4.3.4
   Oxygen + 5-Hydroxykynurenamine => Hydrogen Peroxide + Ammonium + 4,6-Dihydroxyquinoline  (cytosol)
   Genes: MAOA or MAOB
   Evidence: PMID 15035803, 8920635, 9653080

50. L-Tryptophan:Oxygen 2, 3-Oxidoreductase (Decyclizing), EC 1.13.11.11
   Oxygen + L-Tryptophan => N-Formyl-L-Kynurenine  (cytosol)
   Genes: TDO2 or IDO2 or IDO1
   Evidence: PMID 8666386

51. N-Formyl-L-Kynurenine Amidohydrolase, EC 3.5.1.9
   H2O + N-Formyl-L-Kynurenine => H+ + Formate + L-Kynurenine  (cytosol)
   Genes: AFMID

52. Kynureninase, EC 3.7.1.3
   H2O + L-Kynurenine => H+ + L-Alanine + Anthranilate  (cytosol)
   Genes: KYNU
   Evidence: PMID 9180257

53. Kynurenine 3-Monooxygenase, EC 1.14.13.9
   Oxygen + H+ + NADPH + L-Kynurenine => H2O + NADP+ + 3-Hydroxy-L-Kynurenine  (cytosol)
   Genes: KMO
   Evidence: PMID 9237672

54. 3-Hydroxy-L-Kynurenine:2-Oxoglutarate Aminotransferase, EC 2.6.1.7
   2-Oxoglutarate + 3-Hydroxy-L-Kynurenine => L-Glutamate + 4-(2-Amino-3-Hydroxyphenyl)-2,4-Dioxobutanoate  (cytosol)
   Genes: AADAT or KYAT1 or AADAT
   Evidence: PMID 13357462

55. Spontaneous Reaction, EC 2.7.1.11
   H2O + Xanthurenic Acid <=> 4-(2-Amino-3-Hydroxyphenyl)-2,4-Dioxobutanoate  (cytosol)
   Evidence: PMID 18124509, 6027578

56. Kynurenine-Oxoglutarate Transaminase, EC 2.6.1.7
   2-Oxoglutarate + L-Kynurenine <=> H2O + L-Glutamate + Kynurenic Acid  (cytosol)
   Genes: KYAT1
   Evidence: PMID 10756023
   Note: IT - removed H[c] on right hand side

57. Kynurenine-Oxoglutarate Transaminase, EC 2.6.1.7
   2-Oxoglutarate + 3-Hydroxy-L-Kynurenine <=> H2O + L-Glutamate + Xanthurenic Acid  (cytosol)
   Genes: KYAT1
   Evidence: PMID 10559215, 8908429
   Note: IT - removed H[c] on right hand side even though no charged formula for Kegg compound but same as reaction RE1233C

58. RE2594, EC 2.5.1.18
   Xanthurenic Acid <=> H+ + Oxoxanthurenate  (cytosol)
   Evidence: PMID 8908429, 8986443

59. RE2596
   2-Oxoglutarate + 3-Hydroxykynurenine-O-Beta-D-Glucoside <=> H2O + L-Glutamate + Xanthurenate-8-O-Beta-D-Glucoside  (cytosol)
   Evidence: PMID 10409626

60. 3-Hydroxykynurenamine Decarboxy-Lyase, EC 4.1.1.-
   H+ + 3-Hydroxy-L-Kynurenine => CO2 + 3-Hydroxykynurenamine  (cytosol)
   Genes: DDC
   Note: SAB made up name

61. 3-Hydroxykynurenamine:Oxygen Oxidoreductase (Deaminating) (Flavin-Containing), EC 1.4.3.4
   Oxygen + 3-Hydroxykynurenamine => Hydrogen Peroxide + Ammonium + Quinoline-4,8-Diol  (cytosol)
   Genes: MAOA or MAOB
   Evidence: PMID 15035803, 8920635, 9653080

62. 3-Hydroxy-L-Kynurenine Hydrolase, EC 3.7.1.3
   H2O + 3-Hydroxy-L-Kynurenine => 3-Hydroxyanthranilate + L-Alanine  (cytosol)
   Genes: KYNU
   Evidence: PMID 9180257

63. 3-Hydroxyanthranilate 3, 4-Dioxygenase, EC 1.13.11.6
   Oxygen + 3-Hydroxyanthranilate => H+ + Cis,Cis-2-Amino-3-(3-Oxoprop-1-Enyl)But-2-Enedioate  (cytosol)
   Genes: HAAO
   Evidence: PMID 7514594

64. Picolinic Acid Decarboxylase, EC 4.1.1.45
   H+ + Cis,Cis-2-Amino-3-(3-Oxoprop-1-Enyl)But-2-Enedioate => CO2 + 2-Aminomuconate 6-Semialdehyde  (cytosol)
   Genes: ACMSD
   Evidence: PMID 12140278

65. 2-Aminomuconate Semialdehyde:NAD+ 6-Oxidoreductase, EC 1.2.1.32
   H2O + NAD+ + 2-Aminomuconate 6-Semialdehyde <=> 2 H+ + NADH + 2-Aminomuconate  (cytosol)

66. 2-Aminomuconate Reductase, EC 1.5.1.-
   H2O + H+ + NADPH + 2-Aminomuconate => Ammonium + NADP+ + 2-Oxoadipate  (cytosol)
   Note: not sure about name NCD

67. 2-Oxoadipate Shuttle (Cytosol/Mitochondria)
   2-Oxoglutarate [mitochondrion] + 2-Oxoadipate [cytosol] <=> 2-Oxoglutarate [cytosol] + 2-Oxoadipate [mitochondrion]
   Genes: SLC25A21
   Evidence: PMID 11083877
   Note: SAB PMID 11083877

68. L-Kynurenine:2-Oxoglutarate Aminotransferase, EC 2.6.1.7
   2-Oxoglutarate + L-Kynurenine => L-Glutamate + 4-(2-Aminophenyl)-2,4-Dioxobutanoate  (cytosol)
   Genes: AADAT or KYAT1 or AADAT
   Evidence: PMID 15016471

69. 4- (2-Aminophenyl)-2, 4-Dioxobutanoate Dehydratase, EC 2.6.1.64
   4-(2-Aminophenyl)-2,4-Dioxobutanoate => H2O + Kynurenic Acid  (cytosol)
   Evidence: PMID 15016471, 16008534
   Note: SAB  name is a guess

70. RE0549
   2-Aminomuconate 6-Semialdehyde <=> H2O + H+ + Picolinic Acid  (cytosol)
   Evidence: PMID 9291104

71. Quinolinate Synthase (Eukaryotic)
   Cis,Cis-2-Amino-3-(3-Oxoprop-1-Enyl)But-2-Enedioate => H2O + H+ + Quinolinic Acid  (cytosol)
   Evidence: PMID 12140278
   Note: SAB mechanism is unclear non-enzymatic

72. Catalase, EC 1.11.1.6
   4 Oxygen + 2 3-Hydroxyanthranilate => 2 Hydrogen Peroxide + 4 H+ + 2 Superoxide + Cinnavalininate  (cytosol)
   Genes: CAT
   KEGG R02670

73. HMR_6720, EC 3.1.3.2
   2 H+ + L-Kynurenine + Uridine-5'-Diphosphate-Glucuronate => Uridine Diphosphate + 3-Hydroxykynurenine-O-Beta-D-Glucoside  (cytosol)

74. RE2442, EC 2.5.1.18
   H+ + NADH + 3-Hydroxykynurenine-O-Beta-D-Glucoside <=> Ammonium + NAD+ + 4-(2-Amino-3-Hydroxyphenyl)-4-Oxobutanoic Acid O-Glucoside  (cytosol)
   Evidence: PMID 10409626

75. Glutathione Transferase, EC 2.5.1.18
   Reduced Glutathione + 3-Hydroxykynurenine-O-Beta-D-Glucoside <=> H2O + Glutathionyl-3-Hydroxykynurenine Glucoside  (cytosol)
   Evidence: PMID 10409626

76. L-Formylkynurenine Hydrolase, EC 3.7.1.3
   H2O + N-Formyl-L-Kynurenine => H+ + L-Alanine + N-Formylanthranilate  (cytosol)
   Genes: KYNU
   Note: SAB changed to L form

77. RE2476
   D-Mannose + L-Tryptophan <=> H2O + 1-(1,2,3,4,5-Pentahydroxypent-1-Yl)-1,2,3,4-Tetrahydro-Beta-Carboline-3-Carboxylate  (cytosol)
   Evidence: PMID 10493906

Genes: SLC25A21, HAAO, AADAT, KYAT1, DDC, MAOA, MAOB, AOX1, ALDH4A1, ALDH1B1, ALDH2, IDO1, HADHA, HADHB, ACAT1, ASMT, ALDH1A1, ALDH1A2, ALDH7A1, ALDH9A1, ALDH3A2, AUH, ECHS1, ECH1, EHHADH, AFMID, GCDH, HSD17B10, HADH, HSD17B4, KYNU, KMO, CYP2C19, CYP1A1, CYP1B1, CYP1A2, ACMSD, AANAT, INMT, TPH1, TPH2, TDO2, IDO2, AOC1, AOC2, KYAT3, ADHFE1, GSTZ1, MGST1, GSTK1, KRT17, CAT, NDST1, UST, CHST10, CHST8, SULT4A1, CHST5, HS6ST1, NDST4, CHST4, CHST7, HS2ST1, CHST9, GAL3ST2, NDST3, NDST2, HS6ST2, SULT1B1, CHST2, GAL3ST3, CHST6, HS6ST3, GAL3ST4, SULT1C4, SULT1C2, SULT1A3

Subsystem: Tryptophan metabolism